MNXR187973: reaction in the MetaNetX namespace

Reaction: 2-oxoglutarate + CO2 + (2S,3S,7R)-2,3-diamino-8-(1-carbamoyl-2-iminoimidazolidin-4-yl)-7-hydroxyoctanoate + 8 NADP(+) + 3 ACP + phosphate + 5 H2O = carbamoyl phosphate + an aminomalonyl-[L-seryl-carrier protein] + guanidinoacetate + 2 Malonyl-acyl-carrierprotein- + 8 NADPH + L-glutamate
Not balanced or not checked.
Compounds:
- 2-oxoglutarate (MNXM1368744; chebi:16810), C5H4O5, charge -2, SMILES O=C([O-])CCC(=O)C(=O)[O-]
- CO2 (MNXM13; chebi:16526), CO2, charge 0, SMILES O=C=O
- (2S,3S,7R)-2,3-diamino-8-(1-carbamoyl-2-iminoimidazolidin-4-yl)-7-hydroxyoctanoate (MNXM163618; metacycM:CPD-18229), C12H25N6O4, charge 1, SMILES N=C1NC(C[C@H](O)CCC[C@H]([NH3+])[C@H]([NH3+])C(=O)[O-])CN1C(N)=O
- NADP(+) (MNXM5; chebi:58349), C21H25N7O17P3, charge -3, SMILES NC(=O)C1=CC=C[N+]([C@@H]2O[C@H](COP(=O)([O-])OP(=O)([O-])OC[C@H]3O[C@@H](N4C=NC5=C4N=CN=C5N)[C@H](OP(=O)([O-])[O-])[C@@H]3O)[C@@H](O)[C@H]2O)=C1
- ACP (MNXM740696; seedM:cpd11493)
- phosphate (MNXM9; chebi:43474), HO4P, charge -2, SMILES [H]OP(=O)([O-])[O-]
- H2O (WATER; mnx:WATER), H2O, charge 0, SMILES [H]O[H]
- carbamoyl phosphate (MNXM138; chebi:58228), CH2NO5P, charge -2, SMILES [H]N([H])C(=O)OP(=O)([O-])[O-]
- an aminomalonyl-[L-seryl-carrier protein] (MNXM163302; metacycM:Aminomalonyl-PCP), C17H28N4O11PS*2, charge -1, SMILES [*]N[C@@H](COP(=O)([O-])OCC(C)(C)[C@@H](O)C(=O)NCCC(=O)NCCSC(=O)[C@@H]([NH3+])C(=O)[O-])C([*])=O
- guanidinoacetate (MNXM730869; chebi:57742), C3H7N3O2, charge 0, SMILES NC(=[NH2+])NCC(=O)[O-]
- Malonyl-acyl-carrierprotein- (MNXM731940; seedM:cpd11492)
- NADPH (MNXM738702; chebi:57783), C21H26N7O17P3, charge -4, SMILES NC(=O)C1=CN([C@@H]2O[C@H](COP(=O)([O-])OP(=O)([O-])OC[C@H]3O[C@@H](N4C=NC5=C4N=CN=C5N)[C@H](OP(=O)([O-])[O-])[C@@H]3O)[C@@H](O)[C@H]2O)C=CC1
- L-glutamate (MNXM741173; chebi:29985), C5H8NO4, charge -1, SMILES [NH3+][C@@H](CCC(=O)[O-])C(=O)[O-]

The same reaction in each source database:
- ModelSEED rxn48391: 8 NADPH + L-Glutamate + 10 H+ + Carbamoylphosphate + Glycocyamine + 2 Malonyl-acyl-carrierprotein- + Aminomalonyl-PCP = 5 H2O + 8 NADP + Phosphate + CO2 + 2-Oxoglutarate + 3 ACP + (2S,3S,7R)-2,3-diamino-8-(1-carbamoyl-2-iminoimidazolidin-4-yl)-7-hydroxyoctanoate
